Enzyme class EC 6.3.4.-: Ligases > Forming carbon-nitrogen bonds > Other carbon--nitrogen ligases

Members:

- EC 6.3.4.1: Transferred entry: 6.3.5.2 (GMP synthase (glutamine-hydrolyzing))
- EC 6.3.4.2: CTP synthase (glutamine hydrolyzing). UTP + L-glutamine + ATP + H2O = CTP + L-glutamate + ADP + phosphate + 2 H(+)
- EC 6.3.4.3: formate--tetrahydrofolate ligase. (6S)-5,6,7,8-tetrahydrofolate + formate + ATP = (6R)-10-formyltetrahydrofolate + ADP + phosphate
- EC 6.3.4.4: adenylosuccinate synthase. IMP + L-aspartate + GTP = N(6)-(1,2-dicarboxyethyl)-AMP + GDP + phosphate + 2 H(+)
- EC 6.3.4.5: argininosuccinate synthase. L-citrulline + L-aspartate + ATP = 2-(N(omega)-L-arginino)succinate + AMP + diphosphate + H(+)
- EC 6.3.4.6: urea carboxylase. urea + hydrogencarbonate + ATP = urea-1-carboxylate + ADP + phosphate + H(+)
- EC 6.3.4.7: ribose-5-phosphate--ammonia ligase. D-ribose 5-phosphate + NH4(+) + ATP = 5-phospho-beta-D-ribosylamine + ADP + phosphate + H(+)
- EC 6.3.4.8: imidazoleacetate--phosphoribosyldiphosphate ligase. imidazole-4-acetate + 5-phospho-alpha-D-ribose 1-diphosphate + ATP + H2O = 1-(5-phosphoribosyl)imidazole-4-acetate + ADP + phosphate + diphosphate + H(+)
- EC 6.3.4.9: biotin--[methylmalonyl-CoA-carboxytransferase] ligase. apo-[methylmalonyl-CoA:pyruvate carboxytransferase] + biotin + ATP = holo-[methylmalonyl-CoA:pyruvate carboxytransferase] + AMP + diphosphate + H(+)
- EC 6.3.4.10: biotin--[propionyl-CoA-carboxylase (ATP-hydrolyzing)] ligase. apo-[propionyl-CoA:carbon-dioxide ligase (ADP-forming)] + biotin + ATP = holo-[propionyl-CoA:carbon-dioxide ligase (ADP-forming)] + AMP + diphosphate + H(+)
- EC 6.3.4.11: biotin--[methylcrotonoyl-CoA-carboxylase] ligase. apo-[3-methylcrotonoyl-CoA:carbon-dioxide ligase (ADP-forming)] + biotin + ATP = holo-[3-methylcrotonoyl-CoA:carbon-dioxide ligase (ADP-forming)] + AMP + diphosphate + H(+)
- EC 6.3.4.12: glutamate--methylamine ligase. methylamine + L-glutamate + ATP = N(5)-methyl-L-glutamine + ADP + phosphate + H(+)
- EC 6.3.4.13: phosphoribosylamine--glycine ligase. 5-phospho-beta-D-ribosylamine + glycine + ATP = N(1)-(5-phospho-beta-D-ribosyl)glycinamide + ADP + phosphate + H(+)
- EC 6.3.4.14: biotin carboxylase. N(6)-biotinyl-L-lysyl-[protein] + hydrogencarbonate + ATP = N(6)-carboxybiotinyl-L-lysyl-[protein] + ADP + phosphate + H(+)
- EC 6.3.4.15: biotin--[biotin carboxyl-carrier protein] ligase. biotin + L-lysyl-[protein] + ATP = N(6)-biotinyl-L-lysyl-[protein] + AMP + diphosphate + H(+)
- EC 6.3.4.16: carbamoyl-phosphate synthase (ammonia). hydrogencarbonate + NH4(+) + 2 ATP = carbamoyl phosphate + 2 ADP + phosphate + 2 H(+)
- EC 6.3.4.17: formate--dihydrofolate ligase. 7,8-dihydrofolate + formate + ATP = 10-formyldihydrofolate + ADP + phosphate
- EC 6.3.4.18: 5-(carboxyamino)imidazole ribonucleotide synthase. 5-amino-1-(5-phospho-beta-D-ribosyl)imidazole + hydrogencarbonate + ATP = 5-carboxyamino-1-(5-phospho-D-ribosyl)imidazole + ADP + phosphate + 2 H(+)
- EC 6.3.4.19: tRNA(Ile)-lysidine synthetase. cytidine(34) in tRNA(Ile2) + L-lysine + ATP = lysidine(34) in tRNA(Ile2) + AMP + diphosphate + H(+)
- EC 6.3.4.20: 7-cyano-7-deazaguanine synthase. 7-carboxy-7-carbaguanine + NH4(+) + 2 ATP = 7-cyano-7-carbaguanine + 2 AMP + 2 diphosphate + 2 H(+)
- EC 6.3.4.21: nicotinate phosphoribosyltransferase. 5-phospho-alpha-D-ribose 1-diphosphate + nicotinate + ATP + H2O = nicotinate beta-D-ribonucleotide + ADP + phosphate + diphosphate
- EC 6.3.4.22: tRNA(Ile)(2)-agmatinylcytidine synthase. cytidine(34) in tRNA(Ile2) + agmatine + ATP + H2O = 2-agmatinylcytidine(34) in tRNA(Ile2) + AMP + 2 phosphate + 2 H(+)
- EC 6.3.4.23: formate--phosphoribosylaminoimidazolecarboxamide ligase. 5-amino-1-(5-phospho-beta-D-ribosyl)imidazole-4-carboxamide + formate + ATP = 5-formamido-1-(5-phospho-D-ribosyl)imidazole-4-carboxamide + ADP + phosphate
- EC 6.3.4.24: tyramine--L-glutamate ligase. tyramine + L-glutamate + ATP = gamma-L-glutamyltyramine + ADP + phosphate + H(+)
- EC 6.3.4.25: 2-amino-2'-deoxyadenylo-succinate synthase. dGMP + L-aspartate + ATP = (2S)-2-amino-2'-deoxyadenylo-succinate + ADP + phosphate + 2 H(+)
- EC 6.3.4.26: guanidine carboxylase. ATP + guanidine + hydrogencarbonate = ADP + phosphate + carboxyguanidine
